Candidate Homo sapiens genes, from OCR of the figure and alias matching: PGK1, ENO1, ENO2, ADH4, ADH5

Caption: (a) Sequence logo [41] of putative regulatory motif. (b) Subsection of the glucose fermentation pathway. Numbers represent the occurrences of the putative motif in the gene's promoter.
Paper: Phylogeny based discovery of regulatory elements. Jason Gertz, et al. BMC Bioinformatics. 2006;7:266-266. PMC1525002, F4
Pathway figure: Sequence logo [41] of putative regulatory motif
